Koduru2022 - Lactobacillus casei subsp. casei ATCC 393 (BioModels MODEL2210190001): Oxidative phosphorylation
Organism: Lacticaseibacillus casei
6 reactions and 20 genes.

reaction | equation | compartment | EC | gene rule | PMID
ATPH: ATP hydrolase | ATP + H2O → ADP + H+ + Phosphate | cytoplasm | 3.6.1.15 | COBRAProtein116 | -
F1ATPASE: ATP synthase (three protons for one ATP) | ADP [cytoplasm] + 3 H+ [extracellular] + Phosphate [cytoplasm] ⇌ ATP [cytoplasm] + H2O [cytoplasm] + 2 H+ [cytoplasm] | several | 3.6.3.14 | COBRAProtein126 and COBRAProtein125 and COBRAProtein124 and COBRAProtein123 and COBRAProtein122 and COBRAProtein121 and COBRAProtein120 and COBRAProtein119 | -
CYTBD: cytochrome bd-type quinol oxidase, subunit 1 | O2 + 2 Ubiquinol-8 → 2 H2O + 2 Ubiquinone-8 | cytoplasm | 1.10.3.11 | COBRAProtein167 and COBRAProtein168 and COBRAProtein165 and COBRAProtein166 | - Closed in the default model.
QRr: Quinone reductase | H+ + NADPH + Ubiquinone-8 ⇌ NADP+ + Ubiquinol-8 | cytoplasm | 1.6.5.5 | COBRAProtein34 or COBRAProtein589 or COBRAProtein588 or COBRAProtein587 | -
CYTBD2: menaquinol oxidase (7:1 protons) | 2 H+ [cytoplasm] + Menaquinol 7 [cytoplasm] + 0.5 O2 [cytoplasm] → H2O [cytoplasm] + 2 H+ [extracellular] + Menaquinone 7 [cytoplasm] | several | 1.10.3.11 | COBRAProtein168 and COBRAProtein167 and COBRAProtein170 and COBRAProtein169 | -
NADH7: NADH dehydrogenase (Menaquinone 7 & no proton) | H+ + Menaquinone 7 + NADH → Menaquinol 7 + NAD+ | cytoplasm | 1.6.5.3 | COBRAProtein411 | -